Pathway figure: Crosstalk between Panx1 and ligand-gated receptor channels
Paper: Interactions of Pannexin1 Channels with Purinergic and NMDA Receptor Channels. Shuo Li, et al. Biochim Biophys Acta. ;1860(1):166-173. PMC5628093, F2
Text mining of the figure suggests these Homo sapiens genes: PANX1, SRC, C2

Caption: The crosstalk between Panx1 and ligand-gated receptor channels. Top panel: Interactions between Panx1 and P2XRs. Activated P2XRs cross-activate Panx1 channels probably through the Src family kinases. This leads to potentiation of P2XR signaling. Two pathways have been proposed: enhancement of the current (red arrows) and continued activation of P2XRs and co-activation of P2YRs, and ARs (black arrows). Opening of the Panx1 channel facilitates ATP release, which acts as agonist at P2XRs and P2YRs before ectonucleotidases metabolize it into ADP, AMP, and adenosine. ADP also acts as natural ligand for some P2YRs, whereas adenosine is natural ligand for ARs. P2YRs signals through Gq/11 and Gssignaling pathway, whereas ARs receptors facilitate adenylyl cyclase activity through Gs coupling and inhibit this enzyme through Gi/o coupling. Both autocrine and paracrine mode of actions were reported. This system is operative in many tissues, including the pituitary gland (see ). Bottom panel: Interactions between Panx1 and N-methyl-D-aspartate receptor (NMDAR) channels. Activated NMDAR cross-activates Panx1 through the Src family kinases, which in turn potentiate the NMDAR signaling, by enhancement of the current (red arrows) and/or through ATP released from Panx1 and dephosphorylated to adenosine, which binds to adenosine receptors to diminish neuronal excitability (Gi/o coupling) or provides sustained NMDR activity, probably through release of glutamate and D-serine (Gs-coupling). ARs, adenosine receptors; P2XRs, ATP-gated purinergic P2X receptor channels; P2YRs, purinergic G protein-coupled P2Y receptors; PLC, phospholipase C; DAG diacylglycerol; IP3, inositol (1,4,5) trisphosphate; NMDAR, N-methyl-D-aspartate receptor.
